Pathway figure: MiRNA targets in teleost fish immune system
Paper: Non-coding RNAs Function as Immune Regulators in Teleost Fish. Man Wang, et al. Front Immunol. 2018;9:2801. PMC6279911, F1
Automatic matches of the figure's words to Homo sapiens gene names (unchecked): TYK2, MYD88, STAT1, STAT2, IRF9, IRF3, IRF7, MAVS

Caption: Schematic overview of miRNA targets in fish immune system. In teleost fish, viral infection can be detected by specialized pattern recognition receptors (PRRs). Endosome localized TLRs can sense viral nucleic acids (DNA, dsRNA, ssRNA), and then deliver signal to MyD88. MyD88 forms a complex with IRAK. MyD88/IRAK can activate the downstream TRAF signaling cascade, leading to the induction of NF-κB signaling pathway and pro-inflammatory cytokine response. RIG-I-like receptors, RIG-I and MDA-5, recognize viral genomic RNAs in the cytoplasm and signal via downstream STING, MAVS and TRAF adaptors. Both STING and MAVS can induce the phosphorylation of IRF3 and IRF7. Activated IRF3 and IRF7 translocate into the nucleus and bind to DNA sequences to induce the transcription of IFNs and IFN inducible genes. The induced IFN can bind to the CRFB complex on the cell surface, resulting in the recruitment and binding of the kinases TYK2 and JAK1. These kinases catalyze the phosphorylation of STAT1 and STAT2. The IRF9/STAT1/STAT2 complex crosses the nuclear membrane and binds to IFN-stimulated response elements, thereby contributing to the transcription of IRF3 and ISGs. miRNAs that regulate particular immune pathways are indicated. TLR, Toll-like receptor; MyD88, myeloid differentiation primary response 88; IRAK, interleukin-1R-associated kinase; STING, stimulator of IFN genes; ER, endoplasmic reticulum; MAVS, mitochondrial antiviral signaling protein; RIG-I, retinoid acid inducible gene-I; MDA-5, melanoma differentiation-associated gene-5; TRAF, tumor necrosis factor receptor-associated factor; IRF, IFN regulatory factor; CRFB, cytokine receptor family B; STAT, signal transducer and activator of transcription; ISG, IFN-stimulated gene.
